# probable electron transfer flavoprotein alpha subunit (PA5400)

Organism: Pseudomonas aeruginosa PAO1
Location: Cytoplasmic
Specific function: electron carrier activity, flavin adenine dinucleotide binding